Organism: Thermotoga petrophila (strain ATCC BAA-488 / DSM 13995 / JCM 10881 / RKU-1)

Sub-pathway: 5-amino-1-(5-phospho-D-ribosyl)imidazole-4-carboxamide from 5-amino-1-(5-phospho-D-ribosyl)imidazole-4-carboxylate
Step 1 of 2: Phosphoribosylaminoimidazole-succinocarboxamide synthase, gene purC (Tpet_1528), UniProt A5IMW3, EC 6.3.2.6
  5-amino-1-(5-phospho-D-ribosyl)imidazole-4-carboxylate + L-aspartate + ATP = (2S)-2-[5-amino-1-(5-phospho-beta-D-ribosyl)imidazole-4-carboxamido]succinate + ADP + phosphate + 2 H(+) [RHEA:22628]
  Evidence for the pathway: by sequence model

Pathway: IMP biosynthesis via de novo pathway (purine metabolism) in Thermotoga petrophila (strain ATCC BAA-488 / DSM 13995 / JCM 10881 / RKU-1).
